MNXR198914: Cyanate transport via proton symport

Reaction: PMF [side 1] + cyanate [side 1] = PMF [side 2] + cyanate [side 2]
Mass and charge balanced. Transport between compartments.
Compounds:
- PMF (MNXM01; mnx:PMF), H, charge 1, SMILES [H+]
- cyanate (MNXM727224; chebi:29195), CNO, charge -1, SMILES N#C[O-]

The same reaction in each source database:
- BiGG CYNTt2 (Cyanate transport via proton symport): Cyanate [cytosol] + H+ [cytosol] = Cyanate [extracellular] + H+ [extracellular]
- BiGG CYNTt2pp (Cyanate transport via proton symport (periplasm)): Cyanate [cytosol] + H+ [cytosol] = Cyanate [periplasm] + H+ [periplasm]
- ModelSEED rxn08278 (Cyanate transport via proton symport (periplasm); CYNTt2pp; Cyanate transport via proton symport): H+ [outside] + Cyanate [outside] = H+ [inside] + Cyanate [inside]
- ModelSEED rxn10132 (Cyanate transport via proton symport; CYNTt2): H+ [outside] + Cyanate [outside] = H+ [inside] + Cyanate [inside]
- VMH CYNTt2pp: h [periplasm] + Cyanate [periplasm] => h [cytosol] + Cyanate [cytosol]
